Pathway figure: Mechanism and site of action of pharmacological agents targeting the IL-17 signalling pathway (figure created in BioRender.com). SABR, single-arm pilot study of brodalumab
Paper: Assessing brodalumab in the treatment of primary sclerosing cholangitis (SABR-PSC pilot study): protocol for a single-arm, multicentre, pilot study. Amera Elzubeir, et al. BMJ Open Gastroenterol. 2025;12(1). PMC11877274, F1
Possible Homo sapiens genes, matched automatically to the figure's text: IL23R, IL17RE, IL17RC, IL17RB, TRAF6
